MNXR181524: alcohol dehydrogenase [NAD(P)+]

Reaction: (+)-trans-verbenol (MNXM30173) + NADP(+) (MNXM5) = decanal (MNXM7260) + NADPH (MNXM738702)
Not balanced or not checked.
Compounds:
- (+)-trans-verbenol (MNXM30173; metacycM:CPD-8833), C10H16O, charge 0, SMILES CC1=C[C@H](O)[C@@H]2C[C@H]1C2(C)C
- NADP(+) (MNXM5; chebi:58349), C21H25N7O17P3, charge -3, SMILES NC(=O)C1=CC=C[N+]([C@@H]2O[C@H](COP(=O)([O-])OP(=O)([O-])OC[C@H]3O[C@@H](N4C=NC5=C4N=CN=C5N)[C@H](OP(=O)([O-])[O-])[C@@H]3O)[C@@H](O)[C@H]2O)=C1
- decanal (MNXM7260; chebi:31457), C10H20O, charge 0, SMILES CCCCCCCCCC=O
- NADPH (MNXM738702; chebi:57783), C21H26N7O17P3, charge -4, SMILES NC(=O)C1=CN([C@@H]2O[C@H](COP(=O)([O-])OP(=O)([O-])OC[C@H]3O[C@@H](N4C=NC5=C4N=CN=C5N)[C@H](OP(=O)([O-])[O-])[C@@H]3O)[C@@H](O)[C@H]2O)C=CC1
EC numbers: 1.1.1.71 (alcohol dehydrogenase [NAD(P)(+)])

The same reaction in each source database:
- ModelSEED rxn36198 (alcohol dehydrogenase [NAD(P)+]; ALCOHOL-DEHYDROGENASE-NADP+-RXN.c.metaexp.CPD-8490_CPD-8833_NADP_NADPH; alcohol dehydrogenase [NAD(P)]; alcohol:NAD(P)+ oxidoreductase; aldehyde reductase (NADPH/NADH); retinal reductase): NADP + 5 H+ + (+)-trans-verbenol = NADPH + Decanal
